nitrosoproline
Mus musculus, Comparative Toxicogenomics Database, MeSH C010259

Effects on cell and tissue processes:
- [Atrazine affects proline metabolic process] which results in decreased abundance of nitrosoproline, in Liver (PMID 33485040)
